A lipid-related gene of Mus musculus (LIPID MAPS Proteome Database).

Similarity: Contains ACB (acyl-CoA-binding) domain.
GO function: fatty-acyl-CoA binding (IEA)
GO process: transport (IEA)
GO component: integral component of membrane (IEA)
Domains: Acyl-CoA-binding protein, ACBP; Acyl-CoA-binding protein, ACBP, conserved site; FERM/acyl-CoA-binding protein, 3-helical bundle; GOLD

This is Acbd3, acyl-Coenzyme A binding domain containing 3 (Mus musculus).